# References for The PTS Glucitol (Gut) Family (TC 4.A.4)

Nguyen, T.X., M.R. Yen, R.D. Barabote, and M.H. Saier, Jr. (2006). Topological predictions for integral membrane permeases of the phosphoenolpyruvate:sugar phosphotransferase system. J. Mol. Microbiol. Biotechnol. 11: 345-360.
Reizer, J., W.J. Mitchell, N. Minton, J. Brehm, A. Reizer, and M.H. Saier, Jr. (1996). Proposed topology of the glucitol permeases of Escherichia coli and Clostridium acetobutylicum. Curr. Microbiol. 33: 331-333.
Tangney, M., J.K. Brehm, N.P. Minton, and W.J. Mitchell. (1998). A gene system for glucitol transport and metabolism in Clostridium beijerinckii NCIMB 8052. Appl. Environ. Microbiol. 64: 1612-1619.
Testa, C.A., R.M. Cornish, and C.D. Poulter. (2004). The sorbitol phosphotransferase system is responsible for transport of 2-Cmethyl-D-erythritol into Salmonella enterica serovar typhimurium. J. Bacteriol. 186: 473-480.
Yamada, M. and M.H. Saier, Jr. (1987). Glucitol-specific enzymes of the phosphotransferase system in Escherichia coli: Nucleotide sequence of the gut operon. J. Biol. Chem. 262: 5455-5463.